Organism: Homo sapiens

Regulation collected from pathway and interaction resources:
1. AR (Androgen receptor) induces transcription of [this gene product] [HTRIdb, TRRUST, DoRothEA confidence D; PMID 17526768, 20610535]
2. CTCF (Transcriptional repressor CTCF) represses transcription of [this gene product] [ORegAnno, PAZAR, DoRothEA confidence A; PMID 22951020]
3. Transcription factors without a cited paper, each regulates transcription of [this gene product]: TP53 [PAZAR, RegNetwork, TRED, DoRothEA confidence A]
4. hsa-miR-125a targets the mRNA of [this gene product] [ncRDeathDB; PMID 23327190]
5. hsa-miR-125a-3p targets the mRNA of [this gene product] [ncRDeathDB; PMID 23327190]
6. hsa-miR-125b targets the mRNA of [this gene product] [ncRDeathDB; PMID 23327190]
7. hsa-miR-125b-1-3p targets the mRNA of [this gene product] [ncRDeathDB; PMID 23327190]
8. hsa-miR-125b-2* targets the mRNA of [this gene product] [ncRDeathDB; PMID 23327190]
9. hsa-miR-4524b-5p targets the mRNA of [this gene product] [miRTarBase; PMID 37551838]

Intercellular roles and location: intracellular

Target: ALDH1A3
Identifier: P47895
Protein name: Retinaldehyde dehydrogenase 3